Propoxur
Homo sapiens, Comparative Toxicogenomics Database, MeSH D001074

Propoxur results in decreased activity of protein:
- ACHE (PMID 21251949)

Interactions in context:
- Obidoxime Chloride promotes the reaction [Propoxur results in decreased activity of ACHE protein] (PMID 23962483)
- pralidoxime promotes the reaction [Propoxur results in decreased activity of ACHE protein] (PMID 23962483)
- Propoxur inhibits the reaction [Estradiol results in increased activity of ESR1 protein] (PMID 9126867)
- Propoxur inhibits the reaction [Progesterone results in increased activity of PGR protein] (PMID 9126867)

Effects on cell and tissue processes:
- Propoxur results in decreased developmental growth, in Musculoskeletal System (PMID 31708466)
- Propoxur results in decreased head development, in Head (PMID 31708466)
